JAK/STAT pathway in infected EPCs
Impairment of circulating endothelial progenitors in Down syndrome. Valerio Costa, et al. BMC Med Genomics. 2010;3:40-40. PMC2949777, F5

JAK/STAT pathway in infected EPCs. Graphical representation of interferon signalling pathway comprising many of the differentially expressed genes in infected DS vs euploid EPCs. JAK/STAT pathway up-, down-regulated and "no-change" genes are shown in black, gray and white, respectively.

Possible Homo sapiens genes, matched automatically to the figure's text: JAK1, STAT2, STAT1, IRF9, PIAS1, IFI6, IFI35
